Level of organisation: Cellular
Component: process luteinizing hormone secretion (GO:0032275), object Luteinizing hormone (CHEBI:81568), action decreased
Upstream events: Increased, secretion of GnRH from hypothalamus
Downstream events: Hyperplasia, ovarian stromal cells; Increased, Steroidogenic acute regulatory protein (StAR)

Name: Increased, secretion of LH from anterior pituitary
Key event 1050, AOP-Wiki

Part of:
- Antiestrogen activity leading to ovarian adenomas and granular cell tumors in the mouse (AOP 165, as key event)
- Hypothalamus estrogen receptors activity suppression leading to ovarian cancer via ovarian epithelial cell hyperplasia (AOP 440, as key event)